Caption: Local recycling of receptors through endosomes occurs at axon tips and in the soma as well as in dendrites. For some receptors, the endocytic pathways, endosomal compartments, and endosomal regulators are known. For instance, L1/NgCAM enters somatic endosomes by an EHD1/EHD4-sensitive endocytosis pathway and is sorted via EEA1-, and NEEP21-positive endosomes into a long-distance anterograde transport pathway (transcytosis). Neurotrophin receptors also enter somatodendritic endosomes via a dynamin-dependent endocytic pathway. They can be sorted into recycling endosomes either back to the somatic surface or to the axon via rab11-positive endosomal carriers (transcytosis). Whether or not EHD1 or NEEP21-containing compartments are involved in transcytotic sorting of Trk receptors is not established. At axon tips, many receptors are endocytosed via several different endocytic route, including EHD4/pincher for Trk receptors and NogoΔ20, clathrin for p75NTR, and numb/AP-2 for L1/NgCAM. Sorting of neurotrophin receptors into local recycling, or long-distance retrograde transport routes occurs in endosomes which are poorly characterized since axonal endosomes lack typical markers of early endosomes, such as EEA1. Rab proteins (especially rab5 and rab7) are crucial in regulating sorting decisions into either local recycling, long-range degradative, or long-range signaling pathways, but the exact nature of rabs involved is controversial. For L1/NgCAM and NogoΔ20, the involvement of rabs or other endosomal regulators in local/long-range sorting in axon tips has not been investigated.
Paper: Endocytosis and endosomes at the crossroads of regulating trafficking of axon outgrowth-modifying receptors. Bettina Winckler, et al. Traffic. ;12(9):1099-1108. PMC3155643, Figure 1
Pathway figure: Endocytosis and endosomes at the crossroads of regulating trafficking of axon outgrowth-modifying receptors
